Olfr108 (MGI:MGI:2177491)
GO-CAM causal activity model. Organism: Mus musculus.

Annotated activities:
- Or1o11 acts causally upstream of or within G protein-coupled receptor signaling pathway [sequence alignment: PMID 14611657]
- Or1o11 acts causally upstream of or within sensory perception of smell [sequence alignment: PMID 14611657]
- Or1o11 has olfactory receptor activity [sequence alignment: PMID 14611657]
Other statements:
- Or1o11 (located in membrane) [sequence alignment: PMID 14611657]